RPL23: innate immunity interactions
Curated in InnateDB. Organism: Homo sapiens.

APP physically associates with RPL23 (physical association). protein array, PMID 21832049
EED physically associates with RPL23 (physical association). anti bait coimmunoprecipitation, epithelial cell, prostate gland, PMID 24457600